SEC13: pathway-derived functional interactions
Reactome functional interaction network. Organism: Homo sapiens.

SEC13 acts on [activation, catalysis, same complex, shared input] KPNB1, RAN.
SEC13 acts on [activation, catalysis] KPNA1.
SEC13 acts on [activation, same complex, shared input] ALYREF, CASC3, EIF4A3, MAGOH, MAGOHB, NCBP1, NCBP2, NXF1, NXF2, NXT1, POLDIP3, RBM8A, RNPS1, SRRM1, UPF3B, XPO1.
SEC13 acts on [activation, shared input] CDC40, CHTOP, DHX38, SARNP, SLU7, SRSF1, SRSF11, SRSF2, SRSF3, SRSF4, SRSF5, SRSF6, SRSF7, SRSF9, THOC1, THOC2, THOC3, THOC5, THOC6, THOC7, U2AF1, U2AF1L4, U2AF2, ZC3H11A.
SEC13 acts on [activation] CPSF1, CPSF2, CPSF3, CPSF4, DDX20, EIF4E, FIP1L1, GEMIN2, GEMIN4, GEMIN5, GEMIN6, GEMIN7, GEMIN8, PHAX, SLBP, SMN1, SNRPB, SNRPD1, SNRPD2, SNRPD3, SNRPE, SNRPF, SNRPG, SNUPN, SYMPK, WDR33.
SEC13 acts on [catalysis, same complex, shared input] B2M, HLA-A, HLA-B, HLA-C, HLA-E, HLA-F, HLA-G, HLA-H, RANBP2.
SEC13 acts on [catalysis, same reaction] KPNA2.
SEC13 acts on [catalysis] AGO2, GCK, GCKR, HDAC4, HIKESHI, HNRNPC, HSPA1B, IPO8, KPNA3, KPNA4, KPNA5, KPNA7, MDM2, PML, SP100, SUMO1, SUMO2, SUMO3, TOP2A, UBE2I, XPOT.
SEC13 acts on and is acted on by [catalysis, same complex, shared input] SAR1B, SEC23A, SEC24A, SEC24B, SEC24C, SEC24D, SEC31A.
SEC13 inhibits (-) [inhibition, same complex] CASTOR1, CASTOR2, SESN1, SESN2.
SEC13 inhibits (-) [inhibition] IRF3, IRF7, SAMTOR.
SEC13 is acted on by [catalysis, same complex, shared input] PLK1.
SEC13 is acted on by [catalysis] CCNB1, CCNB2, CDK1, CSNK1D, ESPL1, NEK6, NEK9.
SEC13 is functionally linked, without direction, to [activation, inhibition] ATP6V0B, ATP6V0C, ATP6V0D1, ATP6V0D2, ATP6V0E1, ATP6V0E2, ATP6V1A, ATP6V1B1, ATP6V1B2, ATP6V1C1, ATP6V1C2, ATP6V1D, ATP6V1E1, ATP6V1E2, ATP6V1F, ATP6V1G1, ATP6V1G2, ATP6V1G3, ATP6V1H, LAMTOR1, LAMTOR2, LAMTOR3, LAMTOR4, LAMTOR5, MLST8, MTOR, RHEB, RPTOR, RRAGA, RRAGB, RRAGC, RRAGD, TCIRG1.
SEC13 is functionally linked, without direction, to [same complex, same reaction, shared input] CDC42, DIAPH2, SEH1L.
SEC13 is functionally linked, without direction, to [same complex, same reaction] DEPDC5, ITFG2, KICS2, KPTN, MIOS, NPRL2, NPRL3, SZT2, TRAPPC2B, WDR24, WDR59.
SEC13 is functionally linked, without direction, to [same complex, shared input] AAAS, AHCTF1, AREG, AURKB, B9D2, BANF1, BIRC5, BUB1, BUB1B, BUB3, CD59, CD74, CDC20, CDCA5, CDCA8, CENPA, CENPC, CENPE, CENPF, CENPH, CENPI, CENPK, CENPL, CENPM, CENPN, CENPO, CENPP, CENPQ, CENPS, CENPT, CENPU, CKAP5, CLASP1, CLASP2, CLIP1, CNIH1, CNIH2, CNIH3, COL7A1, CTSC, CTSZ, DSN1, DYNC1H1, DYNC1I1, DYNC1I2, DYNC1LI1, DYNC1LI2, DYNLL1, DYNLL2, EML4, ERCC6L, F5, F8, FOLR1, GOLGA2, GORASP1, GOSR2, GRIA1, HLA-DPA1, HLA-DPB1, HLA-DQA1, HLA-DQA2, HLA-DQB1, HLA-DQB2, HLA-DRA, HLA-DRB1, HLA-DRB3, HLA-DRB4, HLA-DRB5, HMGA1, INCENP, ITGB3BP, KIF18A, KIF2A, KIF2B, KIF2C, KNL1, KNTC1, LMAN1, MAD1L1, MAD2L1, MAPRE1, MCFD2, MIS12, NDC1, NDC80, NDE1, NDEL1, NPM1, NSL1, NUDC, NUF2, NUP107, NUP133, NUP153, NUP155, NUP160, NUP188, NUP205, NUP210, NUP214, NUP35, NUP37, NUP42, NUP43, NUP50, NUP54, NUP58, NUP62, NUP85, NUP88, NUP93, NUP98, PAFAH1B1, PDS5A, PDS5B, PMF1, POM121, POM121C, PPP1CC, PSIP1, RAB1A, RAD21, RAE1, RANGAP1, RCC2, RPS27, SEC16A, SEC16B, SEC22B, SERPINA1, SGO1, SGO2, SKA1, SKA2, SMC1A, SMC3, SPC24, SPC25, SPDL1, STAG1, STAG2, STX5, TAOK1, TFG, TGFA, TMED10, TMED2, TNPO1, TPR.
SEC13 is functionally linked, without direction, to [same complex, shared input] TRAPPC1, TRAPPC10, TRAPPC2L, TRAPPC3, TRAPPC4, TRAPPC5, TRAPPC6A, TRAPPC6B, TRAPPC9, USO1, WAPL, ZW10, ZWILCH, ZWINT.
SEC13 is functionally linked, without direction, to [same complex] SEC23IP.
SEC13 is functionally linked, without direction, to [same reaction] GLE1.
SEC13 is inhibited by (-) [inhibition] ISG15.